Target: hsa-miR-377-5p
Organism: Homo sapiens
Identifier: MIMAT0004689

Regulation collected from pathway and interaction resources:
HNF4A (Hepatocyte nuclear factor 4-alpha) induces transcription of hsa-miR-377-5p [TransmiR; PMID 23775631]